# Tm7sf2, transmembrane 7 superfamily member 2 (Rattus norvegicus)

Lipid-related gene in the LIPID MAPS Proteome Database (LMP013109). Gene ID 293688. UniProt Q5BK21.

Alternate names: delta(14)-sterol reductase;
Map Location: 1q43
KEGG pathways: Cholesterol biosynthesis, squalene 2,3-epoxide => cholesterol; Metabolic pathways; Steroid biosynthesis
Reactome pathways: Activation of gene expression by SREBF (SREBP); Cholesterol biosynthesis; Metabolism; Metabolism of lipids and lipoproteins; Regulation of cholesterol biosynthesis by SREBP (SREBF)
GO function: oxidoreductase activity, acting on the CH-CH group of donors, NAD or NADP as acceptor (IEA)
GO component: integral component of membrane (IEA); receptor complex (IEA)
Domains: Ergosterol biosynthesis ERG4/ERG24; Sterol reductase, conserved site